Curated chemical-gene interactions, Comparative Toxicogenomics Database
Organism: Rattus norvegicus

Interactions in context:
- [valspodar results in decreased activity of ABCB1 protein] which results in decreased transport of the compound (PMID 21436125)
- the compound binds to and results in increased activity of AHR protein (PMID 21431309)

Effects on cell and tissue processes:
- [Cyclosporine results in decreased xenobiotic transmembrane transport] which results in increased uptake of the compound analog, in Blood-Brain Barrier, Cells, Cultured (PMID 26593909)
- [isoborneol results in decreased xenobiotic transmembrane transport] which results in increased uptake of the compound analog, in Blood-Brain Barrier, Cells, Cultured (PMID 26593909)

Compound: Xanthenes (MeSH D014966)
